Curated chemical-gene interactions, Comparative Toxicogenomics Database
Organism: Rattus norvegicus

Effects on cell and tissue processes:
- [Caffeine affects regulation of metabolic process] which results in decreased abundance of the compound, in Serum (PMID 31568846)

Compound: N(delta)-acetylornithine (MeSH C021951)
